Data on one enzyme class from the literature (BRENDA) (part 9 of 9)
Reaction: Sucrose + [(1->6)-alpha-D-glucosyl]n = D-fructose + [(1->6)-alpha-D-glucosyl]n+1

Organism in unnamed organism: gene dexYG [Zhang 2009b]

Enzyme: EC 2.4.1.5: dextransucrase.
Protein in Leuconostoc mesenteroides PCSIR-4: studied in [Ul Qader 2007, Qader 2008]
Protein in Leuconostoc mesenteroides CGMCC 1.544: gene dsrX [Yalin 2008]
Protein in Leuconostoc mesenteroides LM-0326: gene dexYG [Zhang 2009a]
Protein in Leuconostoc citreum KACC 91035: isolated from dongchimi-kimchi, a watery radish kimchi [Chae 2009]
Protein in Leuconostoc mesenteroides KIBGE IB-22: isolated from fermented cabbage [Siddiqui 2013]
Protein in Streptococcus mutans ATCC 700610 / UA159: studied in [Lee 2015]

References:
[Ul Qader 2007] Ul Qader, S.A.; Aman, A.; Syed, N.; Bano, S.; Azhar, A. Characterization of dextransucrase immobilized on calcium alginate beads from Leuconostoc mesenteroides PCSIR-4 (2007), Ital. J. Biochem., 56, 158-162.
[Yalin 2008] Yalin, Y.; Jin, L.; Jianhua, W.; Da, T.; Zigang, T. Expression and characterization of dextransucrase gene dsrX from Leuconostoc mesenteroides in Escherichia coli (2008), J. Biotechnol., 133, 505-512.
[Zhang 2009a] Zhang, H.; Wang, Y.; Hu, X.; Zhu, H.; Wei, Z. Effect of different culture conditions for dextransucrase production in Escherichia coli using lactose as inducer (2009), Afr. J. Biotechnol., 8, 1577-1582.
[Qader 2008] Qader, S.; Aman, A.; Bano, S.; Syed, N.; Azhar, A. Role of calcium ions and temperature on dextransucrase production (2008), Indian J. Biotechnol., 7, 404-406.
[Zhang 2009b] Zhang, H.; Mao, X.; Wang, Y.; Hu, X. Optimization of culture conditions for high-level expression of dextransucrase in Escherichia coli (2009), J. Food Agric. Environ., 7, 75-78.
[Chae 2009] Chae, S.E.; Moon, J.S.; Jung, J.Y.; Kim, J.S.; Eom, H.J.; Kim, S.Y.; Yoon, H.S.; Han, N.S. Buffering effects of calcium salts in kimchi: lowering acidity, elevating lactic Acid bacterial population and dextransucrase activity (2009), J. Microbiol. Biotechnol., 19, 1644-1649.
[Siddiqui 2013] Siddiqui, N.N.; Aman, A.; Qader, S.A. Mutational analysis and characterization of dextran synthesizing enzyme from wild and mutant strain of Leuconostoc mesenteroides (2013), Carbohydr. Polym., 91, 209-216.
[Lee 2015] Lee, C.G.; Park, J.K. Comparison of inhibitory activity of bioactive molecules on the dextransucrase from Streptococcus mutans (2015), Appl. Microbiol. Biotechnol., 99, 7495-7503.